Mitochondrial pyruvate carrier 2 (gene MPC2, UniProt O95563, HMDBP11835, locus 1q24); also called Brain protein 44

Organism: Homo sapiens
Specific function: Mediates the uptake of pyruvate into mitochondria.

Gene Ontology
Biological process: transport
Cellular component: integral to membrane; mitochondrion; mitochondrial inner membrane